One subsystem of iEK1008, a genome-scale metabolic model of Mycobacterium tuberculosis H37Rv: 17 reactions and 18 genes.

1. 5-dehydro-D-gluconate reductase, EC 1.1.1.69
   5-Dehydro-D-gluconate + H+ + Nicotinamide adenine dinucleotide phosphate - reduced ⇌ D-Gluconate + Nicotinamide adenine dinucleotide phosphate  (cytosol)
   Genes: Rv2573
   Rhea 23937, 23939; KEGG R01740; MetaNetX MNXR95065

2. Acyl-carrier protein synthase, EC 2.7.8.7
   Apoprotein + Coenzyme A → Acyl carrier protein + H+ + Adenosine 3',5'-bisphosphate  (cytosol)
   Genes: acpS [Rv2523c]
   MetaNetX MNXR95403

3. 3-methyl-2-oxobutanoate hydroxymethyltransferase, EC 2.1.2.11
   3-Methyl-2-oxobutanoate + H2O + 5,10-Methylenetetrahydrofolate → 2-Dehydropantoate + 5,6,7,8-Tetrahydrofolate  (cytosol)
   Genes: panB [Rv2225]
   Rhea 11824, 11827; KEGG R01226; MetaNetX MNXR101702

4. 2-dehydropantoate 2-reductase, EC 1.1.1.169
   2-Dehydropantoate + H+ + Nicotinamide adenine dinucleotide phosphate - reduced → Nicotinamide adenine dinucleotide phosphate + (R)-Pantoate  (cytosol)
   Genes: Rv2573
   Rhea 16233, 16234; KEGG R02472; MetaNetX MNXR97779

5. Pantothenate synthase, EC 6.3.2.1
   Beta-Alanine + ATP + (R)-Pantoate → AMP + H+ + (R)-Pantothenate + Diphosphate  (cytosol)
   Genes: panC [Rv3602c]
   Rhea 10914, 10913; KEGG R02473; MetaNetX MNXR102345

6. Pantothenate kinase, EC 2.7.1.33
   ATP + (R)-Pantothenate → D-4'-Phosphopantothenate + ADP + H+  (cytosol)
   Genes: coaA [Rv1092c]
   Rhea 16376, 16375; KEGG R03018; MetaNetX MNXR103050

7. NAD kinase, EC 2.7.1.23
   ATP + Nicotinamide adenine dinucleotide → ADP + H+ + Nicotinamide adenine dinucleotide phosphate  (cytosol)
   Genes: ppnK [Rv1695]
   Rhea 18631, 18632; KEGG R00104; MetaNetX MNXR101882

8. Nicotinamidase, EC 3.5.1.19
   H2O + Nicotinamide ⇌ Nicotinate + Ammonium  (cytosol)
   Genes: pncA [Rv2043c]
   Rhea 14545, 14547; KEGG R01268; MetaNetX MNXR101977

9. NAPRTase (rev), EC 2.4.2.11
   H+ + Nicotinate + 5-Phospho-alpha-D-ribose 1-diphosphate ⇌ Nicotinate D-ribonucleotide + Diphosphate  (cytosol)
   Genes: pncB2 [Rv0573c] or pncB1 [Rv1330c]
   Rhea 13394, 13393; MetaNetX MNXR101910

10. Nicotinate-nucleotide adenylyltransferase, EC 2.7.7.18, 2.7.7.1
   ATP + H+ + Nicotinate D-ribonucleotide → Deamino-NAD+ + Diphosphate  (cytosol)
   Genes: nadD [Rv2421c]
   Rhea 22863, 22861; KEGG R03005; MetaNetX MNXR101978

11. Pyridoxine 5'-phosphate oxidase, EC 1.4.3.5
   O2 + Pyridoxine 5'-phosphate ⇌ Hydrogen peroxide + Pyridoxal 5'-phosphate  (cytosol)
   Genes: pdxH [Rv2607]
   Rhea 15151, 15149; KEGG R00278; MetaNetX MNXR102438

12. Pyridoxamine 5'-phosphate oxidase, EC 1.4.3.5
   H2O + O2 + Pyridoxamine 5'-phosphate → Hydrogen peroxide + Ammonium + Pyridoxal 5'-phosphate  (cytosol)
   Genes: pdxH [Rv2607] or Rv1155 or Rv2074
   Rhea 15818, 15819; KEGG R00277; MetaNetX MNXR103355

13. Quinolinate synthase, EC 2.5.1.72
   Dihydroxyacetone phosphate + Iminoaspartate → 2 H2O + Phosphate + Quinolinate  (cytosol)
   Genes: nadA [Rv1594]
   Rhea 25889, 25891; KEGG R04292; MetaNetX MNXR103400

14. Nicotinate-nucleotide diphosphorylase (carboxylating), EC 2.4.2.19
   2 H+ + 5-Phospho-alpha-D-ribose 1-diphosphate + Quinolinate → CO2 + Nicotinate D-ribonucleotide + Diphosphate  (cytosol)
   Genes: nadC [Rv1596]
   Rhea 12735, 12733; KEGG R03348; MetaNetX MNXR101980

15. Phosphopantothenoylcysteine decarboxylase, EC 4.1.1.36
   N-((R)-4-Phosphopantothenoyl)-L-cysteine + H+ → CO2 + Pantetheine 4'-phosphate  (cytosol)
   Genes: dfp [Rv1391]
   Rhea 16793, 16796; KEGG R03269; MetaNetX MNXR103098

16. Pantetheine-phosphate adenylyltransferase, EC 2.7.7.3
   ATP + H+ + Pantetheine 4'-phosphate → Dephospho-CoA + Diphosphate  (cytosol)
   Genes: kdtB [Rv2965c]
   Rhea 19803, 19802; KEGG R03035; MetaNetX MNXR95892

17. Dephospho-CoA kinase, EC 2.7.1.24
   ATP + Dephospho-CoA → ADP + Coenzyme A + H+  (cytosol)
   Genes: coaE [Rv1631]
   Rhea 18248, 18245; KEGG R00130; MetaNetX MNXR97762

Genes: Rv2573, acpS, coaE, panB, ppnK, pncA, pncB2, pncB1, nadD, nadC, pdxH, kdtB, Rv1155, Rv2074, coaA, nadA, dfp, panC

Subsystem: Pantothenate and CoA Metabolism